Type: complex
Organism: Homo sapiens

Curated causal relations that act on it:
AKT1 (RAC-alpha serine/threonine-protein kinase) up-regulates [this complex] by phosphorylation.
  Evidence (PMID 17964260; Homo sapiens, muscle): Akt1 and 2 promote the association of myod with p300 and pcaf acetyltransferases, via direct phosphorylation of p300.

AKT2 (RAC-beta serine/threonine-protein kinase) up-regulates [this complex] by phosphorylation.
  Evidence (PMID 17964260; Homo sapiens, muscle): Akt1 and 2 promote the association of myod with p300 and pcaf acetyltransferases, via direct phosphorylation of p300.

CREBBP (Histone lysine acetyltransferase CREBBP) is a component of [this complex].
  Evidence (PMID 21131905; Homo sapiens): Histone acetyltransferases (hats) gcn5 and pcaf (gcn5/pcaf) and cbp and p300 (cbp/p300) are transcription co-activators.

EP300 (Histone acetyltransferase p300) is a component of [this complex].
  Evidence (PMID 21131905; Homo sapiens): Histone acetyltransferases (hats) gcn5 and pcaf (gcn5/pcaf) and cbp and p300 (cbp/p300) are transcription co-activators.

KAT2B (Histone acetyltransferase KAT2B) is a component of [this complex].
  Evidence (PMID 21131905; Homo sapiens): Histone acetyltransferases (hats) gcn5 and pcaf (gcn5/pcaf) and cbp and p300 (cbp/p300) are transcription co-activators.

Regulated entity: P300/PCAF
Identifier: SIGNOR-C7
Members: EP300, CREBBP, KAT2B